The proposed signaling mechanism involved in irisin‐mediated vasorelaxation and lowering blood pressure in the spontaneously hypertensive rat (SHR)
Irisin Lowers Blood Pressure by Improvement of Endothelial Dysfunction via AMPK‐Akt‐eNOS‐NO Pathway in the Spontaneously Hypertensive Rat. Jinjuan Fu, et al. J Am Heart Assoc. 2016 Nov;5(11):e003433. PMC5210324, F7

Schematic illustration of the proposed signaling mechanism involved in irisin‐mediated vasorelaxation and lowering blood pressure in the spontaneously hypertensive rat (SHR). During exercise, the skeletal muscles release irisin into the circulation, which acts on arterial endothelial cells to increase AMP/ATP levels and NO release by activation of AMPK and Akt. The upregulation of NO ameliorates endothelial dysfunction and, ultimately, decreases blood pressure. Akt indicates protein kinase B; AMPK, AMP‐activated protein kinase; NO, nitric oxide; p, phospho.

Possible Homo sapiens genes, matched automatically to the figure's text: FNDC5, ATP8A2, APRT, MFAP1, PRKAA1, PRKAA2, PRKAB1, PRKAB2, PRKAG1, PRKAG2, PRKAG3, AKT1, AKT2, AKT3
